Organism: Blastomyces gilchristii (strain SLH14081) (Blastomyces dermatitidis)

Sub-pathway: L-threonine from L-aspartate
Step 2 of 5: Aspartate-semialdehyde dehydrogenase, gene BDBG_16922, UniProt A0A179UL48, EC 1.2.1.11
  4-phospho-L-aspartate + NADPH + H(+) => L-aspartate 4-semialdehyde + phosphate + NADP(+) [RHEA:24284] PMID:29608391, PMID:30107909
  Regulation: Weakly inhibited by the competitive inhibitor 1,4-benzoquinone.
  Location: Cytoplasm, cytosol. Nucleus
  Function: Catalyzes the NADPH-dependent formation of L-aspartate 4-semialdehyde (L-ASA) by the reductive dephosphorylation of 4-phospho-L-aspartate (PubMed:29608391, PubMed:30107909). Mediates the second step in the biosynthesis of amino acids that derive from aspartate (the aspartate family of amino acids), including methionine and threonine, the latter of which is a precursor to isoleucine (PubMed:30107909).
  Evidence for the pathway: experimental (PMID:30107909)

Pathway: L-threonine biosynthesis (amino-acid biosynthesis) in Blastomyces gilchristii (strain SLH14081) (Blastomyces dermatitidis).
